EC 1.14.13.107: limonene 1,2-monooxygenase

Reaction catalysed:
- (4S)-limonene + NADPH + O2 + H(+) = limonene 1,2-epoxide + NADP(+) + H2O
- (4S)-limonene + NADH + O2 + H(+) = limonene 1,2-epoxide + NAD(+) + H2O
- (4R)-limonene + NADH + O2 + H(+) = limonene 1,2-epoxide + NAD(+) + H2O
- (4R)-limonene + NADPH + O2 + H(+) = limonene 1,2-epoxide + NADP(+) + H2O
Comments:
- Limonene is the most widespread terpene and is formed by more than 300 plants.
- Rhodococcus erythropolis DCL14, a Gram-positive bacterium, is able to grow on both (S)-limonene and (R)-limonene as the sole source of carbon and energy.
- NADPH can act instead of NADH, although more slowly.
- It has not been established if the product formed is optically pure or a mixture of two enantiomers.
Class: Oxidoreductases (EC 1.-.-.-) > Acting on paired donors, with incorporation or reduction of molecular oxygen. The oxygen incorporated need not be derived from O2 (EC 1.14.-.-) > With NADH or NADPH as one donor, and incorporation of one atom of oxygen (EC 1.14.13.-)
Rhea reactions: (4S)-limonene + NADPH + O2 + H(+) = limonene 1,2-epoxide + NADP(+) + H2O (RHEA:26085); (4S)-limonene + NADH + O2 + H(+) = limonene 1,2-epoxide + NAD(+) + H2O (RHEA:26089); (4R)-limonene + NADH + O2 + H(+) = limonene 1,2-epoxide + NAD(+) + H2O (RHEA:26093); (4R)-limonene + NADPH + O2 + H(+) = limonene 1,2-epoxide + NADP(+) + H2O (RHEA:26097)
Cofactors recorded on its proteins: FAD (1)
Pathways recorded on its proteins:
- Terpene metabolism; (4R)-limonene degradation; (1S,4R)-1-hydroxylimonen-2-one from (4R)-limonene (1)

Swiss-Prot proteins (1 in 1 organisms):
- Rhodococcus erythropolis (Arthrobacter picolinophilus): limB (Q9EUT9)
